Pathway: tricarboxylic acid cycle
Organism: Escherichia coli O6:K15:H31 (strain 536 / UPEC)

Class: Carbohydrate metabolism

Sub-pathway: oxaloacetate from (S)-malate (quinone route)
Step 1 of 1: Probable malate:quinone oxidoreductase, gene mqo (ECP_2252), UniProt Q0TFN1, EC 1.1.5.4
  (S)-malate + a quinone = a quinol + oxaloacetate [RHEA:46012]
  Cofactors: FAD
  Evidence for the pathway: by sequence model
